A KEGG ortholog group

Functional classification:
* KEGG Orthology (KO) > Brite Hierarchies > Protein families: genetic information processing > Transfer RNA biogenesis
* Enzymes > 2. Transferases > 2.1  Transferring one-carbon groups > 2.1.1  Methyltransferases > 2.1.1.219  tRNA (adenine57-N1/adenine58-N1)-methyltransferase
* Enzymes > 2. Transferases > 2.1  Transferring one-carbon groups > 2.1.1  Methyltransferases > 2.1.1.220  tRNA (adenine58-N1)-methyltransferase
* Transfer RNA biogenesis > Eukaryotic type > tRNA modification factors > Methyltransferases

Name of this ortholog: tRNA (adenine57-N1/adenine58-N1)-methyltransferase catalytic subunit
KEGG ortholog K07442
Symbol: TRM61, GCD14
EC: 2.1.1.219, 2.1.1.220

Genes in model organisms:
* Homo sapiens (human): TRMT61A, TRMT61B
* Mus musculus (house mouse): Trmt61a
* Drosophila melanogaster (fruit fly): Trmt61
* Caenorhabditis elegans (nematode): W02A11.1
* Saccharomyces cerevisiae (budding yeast): GCD14
* Arabidopsis thaliana (thale cress): AT5G14600
* Rattus norvegicus (rat): Trmt61a
* Danio rerio (zebrafish): trmt61b, trmt61a
* Schizosaccharomyces pombe (fission yeast): trm61
* Oryza sativa japonica (Japanese rice): 4335469, 4335490
* Mycobacterium tuberculosis H37Rv: Rv2118c

Cross-references:
* COG: COG2519
* GO: 0016429

References:
* Anderson J et al. The Gcd10p/Gcd14p complex is the essential two-subunit tRNA(1-methyladenosine) methyltransferase of Saccharomyces cerevisiae. Proc Natl Acad Sci U S A 97:5173-8 (2000) doi:10.1073/pnas.090102597
* Droogmans L et al. Cloning and characterization of tRNA (m1A58) methyltransferase (TrmI) from Thermus thermophilus HB27, a protein required for cell growth at extreme temperatures. Nucleic Acids Res 31:2148-56 (2003) doi:10.1093/nar/gkg314
